Source: MetaCyc pathway diagram

Processes:
1. asp + ATP => L-aspartyl-4-phosphate + ADP
   catalysed by: AT3G02020; aspartokinase (aspartokinase β subunit, aspartokinase α subunit); LysC; MetL; aspartate kinase II (aspartate kinase II β subunit, aspartate kinase II α subunit) (needs or is activated by K+, ammonium) (inhibited by lys); ThrA (needs or is activated by L-homoserine) (inhibited by thr, lys); YclM (needs or is activated by thr) (inhibited by lys); LysC (inhibited by lys, S-(2-aminoethyl)-L-cysteine, leu); aspartate kinase (needs or is activated by Mg2+) (inhibited by thr)
2. H+ + NADPH + L-aspartyl-4-phosphate <=> L-aspartate-semialdehyde + NADP+ + phosphate
   catalysed by: Asd; aspartate semialdehyde dehydrogenase; Asd (inhibited by N-ethylmaleimide, tris, 5,5'-dithio-bis-2-nitrobenzoate, glutathione, K+, p-hydroxymercuribenzoate, ammonium, L-2-amino-4-oxo-5-chloropentanoate, Na+, iodoacetate, borate, L-cystine); Asd (inhibited by formaldehyde)
3. glu + L-aspartate-semialdehyde <=> L-2,4-diaminobutanoate + 2-oxoglutarate
   catalysed by: PvdH; Dat; EctB (needs or is activated by PLP, K+); L-2,4-diaminobutyrate aminotransferase/decarboxylase; RhbA
4. L-2,4-diaminobutanoate + H+ => propane-1,3-diamine + CO2
   catalysed by: L-2,4-diaminobutyrate aminotransferase/decarboxylase; Ddc; Ddc (needs or is activated by Ca2+, PLP); RhbB
5. L-aspartate-semialdehyde + H+ + NADPH + propane-1,3-diamine => NADP+ + H2O + carboxynorspermidine
   catalysed by: CANSDH
6. H+ + carboxynorspermidine => CO2 + norspermidine
   catalysed by: NspC (needs or is activated by PLP, L-dithiothreitol) (inhibited by Fe3+, Zn2+, Fe2+, Mn2+); CANSDC

This is the pathway norspermidine biosynthesis

Identifier: PWY-6562
